Pathway figure: Summary of Kit/Kitl signaling during spermatogenesis
Paper: c-kit and its related genes in spermatogonial differentiation. Lei Zhang, et al. Spermatogenesis. 2011 Jul-Sep;1(3):186-194. PMC3271661, Figure 3
Text mining of the figure suggests these Homo sapiens genes: KIT, SOX3, BCL6B, DND1, BMP4, FSHR, DAZL

Caption: Summary of Kit/Kitl signaling during spermatogenesis. The c-kit+ PGCs lose c-kit expression and turn into the undifferentiated Spg which characteristically express Plzf, Nanos, Bcl6b, Oct3/4, neurogenin3 and Sox3. Most of those undifferentiated Spg will go into c-kit- mitotic arrest (G0/G1 stage) under control of meiosis-inhibiting factor Cyp26b1. Undifferentiated Spg arrested during mitosis can return to normal spermatogenesis triggered by various differentiation signals. The lack of c-kit negative mitotic arrest disorders will lead to teratomas. RA, FSH and BMP4 may facilitate Spg differentiation as well as the activation of the Kit/Kitl signal pathway. Active RA acts on Sertoli cells through the RARα to stimulate the synthesis of growth factors Kitl, which bind to Kit to activate kit/Kitl/PI3K pathway. ALK3, receptor of BMP4, is specifically expressed in the mitotic Spg during the first week after birth. BMP4 action is mediated by a rapid nuclear translocation of Smad4 and Smad5 which make the Spg start to express c-kit. Mutations of c-kit (resulting in self-activation of Kit) at post-migration stage of Spg will cause bilateral testicular germ cell tumors. Differentiated Spg will go into meiosis after the activation of Kit/Kitl signaling. Dazl is a competence factor for meiosis initiation and germ cells start to express Stra8, Dmc1 and Sycp3 once get into meiosis.
